MurR - Staphylococcaceae
Staphylococcaceae, RegPrecise 3

Biological process: N-acetylmuramate utilization
Effector: N-acetylmuramate-6-phosphate
Regulator family: RpiR
Regulator type: Transcription factor
Regulation mode: repressor
Genomes: Staphylococcus aureus subsp. aureus N315 (4 genes); Staphylococcus epidermidis ATCC 12228 (4 genes); Staphylococcus haemolyticus JCSC1435 (4 genes); Staphylococcus saprophyticus subsp. saprophyticus ATCC 15305 (4 genes); Staphylococcus carnosus subsp. carnosus TM300 (4 genes); Staphylococcus capitis SK14 (4 genes)
Most common sites: ATATGTAAGATTATTACAATG, AATTGTAAACTTGTTGCAATA, AATTATAAAAATTATATAATA, ATTTGTAATAAAATTTCATTT, AATTGTAATACTTTTTCATAT, TATTGTAATAAAATTTCAATT

Regulated gene orthologs, most conserved first:
- SA0184 (Outer surface protein of unknown function, N-acetylmuramate-related): 6 of 6 genomes (SA0184, SE1888, SH0743, SSP0596, Sca_2140, STACA0001_1175)
- murQ (N-acetylmuramic acid 6-phosphate etherase (EC 4.2.-.-)): 6 of 6 genomes (SA0185, SE1889, SH0742, SSP0595, Sca_2139, STACA0001_1174)
- murT (predicted N-acetylmuramate PTS system, IIBC components): 6 of 6 genomes (SA0186, SE1890, SH0741, SSP0594, Sca_2138, STACA0001_1173)
- murR (predicted N-acetylmuramate-6-phosphate-responsive transcriptional regulator, RpiR family): 6 of 6 genomes (SA0187, SE1891, SH0740, SSP0593, Sca_2137, STACA0001_1172)
